MNXR202016: reaction in the MetaNetX namespace

Reaction: diphosphate + discoidol = (2E,6E)-farnesyl diphosphate + H2O
Mass and charge balanced.

The same reaction in each source database:
- Rhea 73987: (2E,6E)-farnesyl diphosphate + H2O = discoidol + diphosphate
